# Enzyme N6-(dihydrolipoyl)lysine
KEGG compound C15973
Also called: Dihydrolipoamide-E; [E2 protein]-N6-[(R)-dihydrolipoyl]-L-lysine; [Lipoyl-carrier protein E2]-N6-[(R)-dihydrolipoyl]-L-lysine

[Properties]
Formula: C8H16NOS2R

[Reactions]
Acetyl-CoA + Enzyme N6-(dihydrolipoyl)lysine <=> CoA + [Dihydrolipoyllysine-residue acetyltransferase] S-acetyldihydrolipoyllysine (R02569, EC 2.3.1.12)
Succinyl-CoA + Enzyme N6-(dihydrolipoyl)lysine <=> CoA + [Dihydrolipoyllysine-residue succinyltransferase] S-succinyldihydrolipoyllysine (R02570, EC 2.3.1.61)
Glutaryl-CoA + Enzyme N6-(dihydrolipoyl)lysine <=> CoA + [Dihydrolipoyllysine-residue succinyltransferase] S-glutaryldihydrolipoyllysine (R02571, EC 2.3.1.61)
2-Methylpropanoyl-CoA + Enzyme N6-(dihydrolipoyl)lysine <=> CoA + [Dihydrolipoyllysine-residue (2-methylpropanoyl)transferase] S-(2-methylpropanoyl)dihydrolipoyllysine (R02662, EC 2.3.1.168)
(S)-2-Methylbutanoyl-CoA + Enzyme N6-(dihydrolipoyl)lysine <=> CoA + [Dihydrolipoyllysine-residue (2-methylpropanoyl)transferase] S-(2-methylbutanoyl)dihydrolipoyllysine (R03174, EC 2.3.1.168)
3-Methylbutanoyl-CoA + Enzyme N6-(dihydrolipoyl)lysine <=> CoA + [Dihydrolipoyllysine-residue (2-methylpropanoyl)transferase] S-(3-methylbutanoyl)dihydrolipoyllysine (R04097, EC 2.3.1.168)
Enzyme N6-(dihydrolipoyl)lysine + NAD+ <=> Enzyme N6-(lipoyl)lysine + NADH + H+ (R07618, EC 1.8.1.4)
Propanoyl-CoA + Enzyme N6-(dihydrolipoyl)lysine <=> CoA + Enzyme N6-(S-propyldihydrolipoyl)lysine (R10998, EC 2.3.1.168)
[Lipoyl-carrier protein E2]-N6-octanoyl-L-lysine + [Fe-S] cluster scaffold protein carrying a [4Fe-4S]2+ cluster + 2 S-Adenosyl-L-methionine + 2 Reduced [2Fe-2S] ferredoxin + 8 H+ <=> Enzyme N6-(dihydrolipoyl)lysine + [Fe-S] cluster scaffold protein + 2 Hydrogen sulfide + 4 Fe2+ + 2 L-Methionine + 2 5'-Deoxyadenosine + 2 Oxidized [2Fe-2S] ferredoxin (R12423, EC 2.8.1.8)
Dihydrolipoylprotein + Lipoyl-carrier protein E2 <=> Glycine cleavage system H + Enzyme N6-(dihydrolipoyl)lysine (R12432, EC 2.3.1.204)
Enzyme N6-(dihydrolipoyl)lysine + ROOH <=> Enzyme N6-(lipoyl)lysine + H2O + ROH (R12603, EC 1.11.1.28)

[Pathways]
Glycolysis / Gluconeogenesis (map00010)
Citrate cycle (TCA cycle) (map00020)
Valine, leucine and isoleucine degradation (map00280)
Lysine degradation (map00310)
Pyruvate metabolism (map00620)
Propanoate metabolism (map00640)
Lipoic acid metabolism (map00785)
Metabolic pathways (map01100)
Biosynthesis of cofactors (map01240)

[Modules]
Citrate cycle (TCA cycle, Krebs cycle) (M00009)
Citrate cycle, second carbon oxidation, 2-oxoglutarate => oxaloacetate (M00011)
Lysine degradation, lysine => saccharopine => acetoacetyl-CoA (M00032)
Leucine degradation, leucine => acetoacetate + acetyl-CoA (M00036)
Pyruvate oxidation, pyruvate => acetyl-CoA (M00307)
Lipoic acid biosynthesis, plants and bacteria, octanoyl-ACP => dihydrolipoyl-E2/H (M00881)
Lipoic acid biosynthesis, animals and bacteria, octanoyl-ACP => dihydrolipoyl-H => dihydrolipoyl-E2 (M00883)
Lipoic acid biosynthesis, octanoyl-CoA => dihydrolipoyl-E2 (M00884)

[Networks]
Valine, leucine and isoleucine degradation (nt06024)
Citrate cycle and pyruvate metabolism (nt06031)
Lipoic acid metabolism (nt06032)
Lysine degradation (nt06036)

[Comment]
Generic compound in reaction hierarchy
The reduced lipoyllysine residue in EC 2.3.1.12, dihydrolipoyllysine-residue acetyltransferase ( EC 2.3.1.61, dihydrolipoyllysine-residue succinyltransferase or EC 2.3.1.168, dihydrolipoyllysine-residue (2-methylpropanoyl)transferase ).

[Cross-references]
PubChem: 47205286
ChEBI: 80219
